Dexamethasone (part 31 of 41)
Homo sapiens, Comparative Toxicogenomics Database, MeSH D003907

- [INS protein co-treated with Dexamethasone co-treated with 1-Methyl-3-isobutylxanthine co-treated with Indomethacin co-treated with bisphenol S] results in decreased expression of RBM39 mRNA (PMID 28628672)
- [INS protein co-treated with Dexamethasone co-treated with 1-Methyl-3-isobutylxanthine co-treated with Indomethacin co-treated with bisphenol S] results in decreased expression of RBM6 mRNA (PMID 28628672)
- [INS protein co-treated with Dexamethasone co-treated with 1-Methyl-3-isobutylxanthine co-treated with Indomethacin co-treated with bisphenol S] results in decreased expression of RC3H1 mRNA (PMID 28628672)
- [INS protein co-treated with Dexamethasone co-treated with 1-Methyl-3-isobutylxanthine co-treated with Indomethacin co-treated with bisphenol S] results in decreased expression of RDH13 mRNA (PMID 28628672)
- [INS protein co-treated with Dexamethasone co-treated with 1-Methyl-3-isobutylxanthine co-treated with Indomethacin co-treated with bisphenol S] results in decreased expression of RETSAT mRNA (PMID 28628672)
- [INS protein co-treated with Dexamethasone co-treated with 1-Methyl-3-isobutylxanthine co-treated with Indomethacin co-treated with bisphenol S] results in decreased expression of RHOV mRNA (PMID 28628672)
- [INS protein co-treated with Dexamethasone co-treated with 1-Methyl-3-isobutylxanthine co-treated with Indomethacin co-treated with bisphenol S] results in decreased expression of RILPL1 mRNA (PMID 28628672)
- [INS protein co-treated with Dexamethasone co-treated with 1-Methyl-3-isobutylxanthine co-treated with Indomethacin co-treated with bisphenol S] results in decreased expression of RPL13A mRNA (PMID 28628672)
- [INS protein co-treated with Dexamethasone co-treated with 1-Methyl-3-isobutylxanthine co-treated with Indomethacin co-treated with bisphenol S] results in decreased expression of RPL13 mRNA (PMID 28628672)
- [INS protein co-treated with Dexamethasone co-treated with 1-Methyl-3-isobutylxanthine co-treated with Indomethacin co-treated with bisphenol S] results in decreased expression of RPL19 mRNA (PMID 28628672)
- [INS protein co-treated with Dexamethasone co-treated with 1-Methyl-3-isobutylxanthine co-treated with Indomethacin co-treated with bisphenol S] results in decreased expression of RPL22L1 mRNA (PMID 28628672)
- [INS protein co-treated with Dexamethasone co-treated with 1-Methyl-3-isobutylxanthine co-treated with Indomethacin co-treated with bisphenol S] results in decreased expression of RPL23AP32 mRNA (PMID 28628672)
- [INS protein co-treated with Dexamethasone co-treated with 1-Methyl-3-isobutylxanthine co-treated with Indomethacin co-treated with bisphenol S] results in decreased expression of RPL32 mRNA (PMID 28628672)
- [INS protein co-treated with Dexamethasone co-treated with 1-Methyl-3-isobutylxanthine co-treated with Indomethacin co-treated with bisphenol S] results in decreased expression of RPLP0 mRNA (PMID 28628672)
- [INS protein co-treated with Dexamethasone co-treated with 1-Methyl-3-isobutylxanthine co-treated with Indomethacin co-treated with bisphenol S] results in decreased expression of RPLP2 mRNA (PMID 28628672)
- [INS protein co-treated with Dexamethasone co-treated with 1-Methyl-3-isobutylxanthine co-treated with Indomethacin co-treated with bisphenol S] results in decreased expression of RPS18 mRNA (PMID 28628672)
- [INS protein co-treated with Dexamethasone co-treated with 1-Methyl-3-isobutylxanthine co-treated with Indomethacin co-treated with bisphenol S] results in decreased expression of RPS27 mRNA (PMID 28628672)
- [INS protein co-treated with Dexamethasone co-treated with 1-Methyl-3-isobutylxanthine co-treated with Indomethacin co-treated with bisphenol S] results in decreased expression of RPS2P32 mRNA (PMID 28628672)
- [INS protein co-treated with Dexamethasone co-treated with 1-Methyl-3-isobutylxanthine co-treated with Indomethacin co-treated with bisphenol S] results in decreased expression of RPS6 mRNA (PMID 28628672)
- [INS protein co-treated with Dexamethasone co-treated with 1-Methyl-3-isobutylxanthine co-treated with Indomethacin co-treated with bisphenol S] results in decreased expression of RPSA mRNA (PMID 28628672)
- [INS protein co-treated with Dexamethasone co-treated with 1-Methyl-3-isobutylxanthine co-treated with Indomethacin co-treated with bisphenol S] results in decreased expression of RPTOR mRNA (PMID 28628672)
- [INS protein co-treated with Dexamethasone co-treated with 1-Methyl-3-isobutylxanthine co-treated with Indomethacin co-treated with bisphenol S] results in decreased expression of RRBP1 mRNA (PMID 28628672)
- [INS protein co-treated with Dexamethasone co-treated with 1-Methyl-3-isobutylxanthine co-treated with Indomethacin co-treated with bisphenol S] results in decreased expression of RSL1D1 mRNA (PMID 28628672)
- [INS protein co-treated with Dexamethasone co-treated with 1-Methyl-3-isobutylxanthine co-treated with Indomethacin co-treated with bisphenol S] results in decreased expression of RUSC1 mRNA (PMID 28628672)
- [INS protein co-treated with Dexamethasone co-treated with 1-Methyl-3-isobutylxanthine co-treated with Indomethacin co-treated with bisphenol S] results in decreased expression of RXRA mRNA (PMID 28628672)
- [INS protein co-treated with Dexamethasone co-treated with 1-Methyl-3-isobutylxanthine co-treated with Indomethacin co-treated with bisphenol S] results in decreased expression of SCFD2 mRNA (PMID 28628672)
- [INS protein co-treated with Dexamethasone co-treated with 1-Methyl-3-isobutylxanthine co-treated with Indomethacin co-treated with bisphenol S] results in decreased expression of SCRIB mRNA (PMID 28628672)
- [INS protein co-treated with Dexamethasone co-treated with 1-Methyl-3-isobutylxanthine co-treated with Indomethacin co-treated with bisphenol S] results in decreased expression of SCUBE2 mRNA (PMID 28628672)
- [INS protein co-treated with Dexamethasone co-treated with 1-Methyl-3-isobutylxanthine co-treated with Indomethacin co-treated with bisphenol S] results in decreased expression of SCUBE3 mRNA (PMID 28628672)
- [INS protein co-treated with Dexamethasone co-treated with 1-Methyl-3-isobutylxanthine co-treated with Indomethacin co-treated with bisphenol S] results in decreased expression of SCYL1 mRNA (PMID 28628672)
- [INS protein co-treated with Dexamethasone co-treated with 1-Methyl-3-isobutylxanthine co-treated with Indomethacin co-treated with bisphenol S] results in decreased expression of SDAD1 mRNA (PMID 28628672)
- [INS protein co-treated with Dexamethasone co-treated with 1-Methyl-3-isobutylxanthine co-treated with Indomethacin co-treated with bisphenol S] results in decreased expression of SDHA mRNA (PMID 28628672)
- [INS protein co-treated with Dexamethasone co-treated with 1-Methyl-3-isobutylxanthine co-treated with Indomethacin co-treated with bisphenol S] results in decreased expression of SELO mRNA (PMID 28628672)
- [INS protein co-treated with Dexamethasone co-treated with 1-Methyl-3-isobutylxanthine co-treated with Indomethacin co-treated with bisphenol S] results in decreased expression of SEMA3B mRNA (PMID 28628672)
- [INS protein co-treated with Dexamethasone co-treated with 1-Methyl-3-isobutylxanthine co-treated with Indomethacin co-treated with bisphenol S] results in decreased expression of SEMA3G mRNA (PMID 28628672)
- [INS protein co-treated with Dexamethasone co-treated with 1-Methyl-3-isobutylxanthine co-treated with Indomethacin co-treated with bisphenol S] results in decreased expression of SEMA4G mRNA (PMID 28628672)
- [INS protein co-treated with Dexamethasone co-treated with 1-Methyl-3-isobutylxanthine co-treated with Indomethacin co-treated with bisphenol S] results in decreased expression of SEPW1 mRNA (PMID 28628672)
- [INS protein co-treated with Dexamethasone co-treated with 1-Methyl-3-isobutylxanthine co-treated with Indomethacin co-treated with bisphenol S] results in decreased expression of SETD5 mRNA (PMID 28628672)
- [INS protein co-treated with Dexamethasone co-treated with 1-Methyl-3-isobutylxanthine co-treated with Indomethacin co-treated with bisphenol S] results in decreased expression of SET mRNA (PMID 28628672)
- [INS protein co-treated with Dexamethasone co-treated with 1-Methyl-3-isobutylxanthine co-treated with Indomethacin co-treated with bisphenol S] results in decreased expression of SF1 mRNA (PMID 28628672)
- [INS protein co-treated with Dexamethasone co-treated with 1-Methyl-3-isobutylxanthine co-treated with Indomethacin co-treated with bisphenol S] results in decreased expression of SFI1 mRNA (PMID 28628672)
- [INS protein co-treated with Dexamethasone co-treated with 1-Methyl-3-isobutylxanthine co-treated with Indomethacin co-treated with bisphenol S] results in decreased expression of SFSWAP mRNA (PMID 28628672)
- [INS protein co-treated with Dexamethasone co-treated with 1-Methyl-3-isobutylxanthine co-treated with Indomethacin co-treated with bisphenol S] results in decreased expression of SGSM2 mRNA (PMID 28628672)
- [INS protein co-treated with Dexamethasone co-treated with 1-Methyl-3-isobutylxanthine co-treated with Indomethacin co-treated with bisphenol S] results in decreased expression of SH3KBP1 mRNA (PMID 28628672)
- [INS protein co-treated with Dexamethasone co-treated with 1-Methyl-3-isobutylxanthine co-treated with Indomethacin co-treated with bisphenol S] results in decreased expression of SH3PXD2A mRNA (PMID 28628672)
- [INS protein co-treated with Dexamethasone co-treated with 1-Methyl-3-isobutylxanthine co-treated with Indomethacin co-treated with bisphenol S] results in decreased expression of SHC1 mRNA (PMID 28628672)
- [INS protein co-treated with Dexamethasone co-treated with 1-Methyl-3-isobutylxanthine co-treated with Indomethacin co-treated with bisphenol S] results in decreased expression of SLC25A10 mRNA (PMID 28628672)
- [INS protein co-treated with Dexamethasone co-treated with 1-Methyl-3-isobutylxanthine co-treated with Indomethacin co-treated with bisphenol S] results in decreased expression of SLC25A18 mRNA (PMID 28628672)
- [INS protein co-treated with Dexamethasone co-treated with 1-Methyl-3-isobutylxanthine co-treated with Indomethacin co-treated with bisphenol S] results in decreased expression of SLC35E1 mRNA (PMID 28628672)
- [INS protein co-treated with Dexamethasone co-treated with 1-Methyl-3-isobutylxanthine co-treated with Indomethacin co-treated with bisphenol S] results in decreased expression of SLC35E4 mRNA (PMID 28628672)
- [INS protein co-treated with Dexamethasone co-treated with 1-Methyl-3-isobutylxanthine co-treated with Indomethacin co-treated with bisphenol S] results in decreased expression of SLC35F2 mRNA (PMID 28628672)
- [INS protein co-treated with Dexamethasone co-treated with 1-Methyl-3-isobutylxanthine co-treated with Indomethacin co-treated with bisphenol S] results in decreased expression of SLC38A5 mRNA (PMID 28628672)
- [INS protein co-treated with Dexamethasone co-treated with 1-Methyl-3-isobutylxanthine co-treated with Indomethacin co-treated with bisphenol S] results in decreased expression of SLC6A17 mRNA (PMID 28628672)
- [INS protein co-treated with Dexamethasone co-treated with 1-Methyl-3-isobutylxanthine co-treated with Indomethacin co-treated with bisphenol S] results in decreased expression of SLC7A6 mRNA (PMID 28628672)
- [INS protein co-treated with Dexamethasone co-treated with 1-Methyl-3-isobutylxanthine co-treated with Indomethacin co-treated with bisphenol S] results in decreased expression of SLTM mRNA (PMID 28628672)
- [INS protein co-treated with Dexamethasone co-treated with 1-Methyl-3-isobutylxanthine co-treated with Indomethacin co-treated with bisphenol S] results in decreased expression of SLX4 mRNA (PMID 28628672)
- [INS protein co-treated with Dexamethasone co-treated with 1-Methyl-3-isobutylxanthine co-treated with Indomethacin co-treated with bisphenol S] results in decreased expression of SMCR8 mRNA (PMID 28628672)
- [INS protein co-treated with Dexamethasone co-treated with 1-Methyl-3-isobutylxanthine co-treated with Indomethacin co-treated with bisphenol S] results in decreased expression of SMG1 mRNA (PMID 28628672)
- [INS protein co-treated with Dexamethasone co-treated with 1-Methyl-3-isobutylxanthine co-treated with Indomethacin co-treated with bisphenol S] results in decreased expression of SNAI3-AS1 mRNA (PMID 28628672)
- [INS protein co-treated with Dexamethasone co-treated with 1-Methyl-3-isobutylxanthine co-treated with Indomethacin co-treated with bisphenol S] results in decreased expression of SORD mRNA (PMID 28628672)
- [INS protein co-treated with Dexamethasone co-treated with 1-Methyl-3-isobutylxanthine co-treated with Indomethacin co-treated with bisphenol S] results in decreased expression of SPATA13 mRNA (PMID 28628672)
- [INS protein co-treated with Dexamethasone co-treated with 1-Methyl-3-isobutylxanthine co-treated with Indomethacin co-treated with bisphenol S] results in decreased expression of SPG7 mRNA (PMID 28628672)
- [INS protein co-treated with Dexamethasone co-treated with 1-Methyl-3-isobutylxanthine co-treated with Indomethacin co-treated with bisphenol S] results in decreased expression of SPRY4 mRNA (PMID 28628672)
- [INS protein co-treated with Dexamethasone co-treated with 1-Methyl-3-isobutylxanthine co-treated with Indomethacin co-treated with bisphenol S] results in decreased expression of SRRM2 mRNA (PMID 28628672)
- [INS protein co-treated with Dexamethasone co-treated with 1-Methyl-3-isobutylxanthine co-treated with Indomethacin co-treated with bisphenol S] results in decreased expression of SRSF11 mRNA (PMID 28628672)
- [INS protein co-treated with Dexamethasone co-treated with 1-Methyl-3-isobutylxanthine co-treated with Indomethacin co-treated with bisphenol S] results in decreased expression of ST6GALNAC4 mRNA (PMID 28628672)
- [INS protein co-treated with Dexamethasone co-treated with 1-Methyl-3-isobutylxanthine co-treated with Indomethacin co-treated with bisphenol S] results in decreased expression of STAG3L1 mRNA (PMID 28628672)
- [INS protein co-treated with Dexamethasone co-treated with 1-Methyl-3-isobutylxanthine co-treated with Indomethacin co-treated with bisphenol S] results in decreased expression of STAG3L2 mRNA (PMID 28628672)
- [INS protein co-treated with Dexamethasone co-treated with 1-Methyl-3-isobutylxanthine co-treated with Indomethacin co-treated with bisphenol S] results in decreased expression of STAG3 mRNA (PMID 28628672)
- [INS protein co-treated with Dexamethasone co-treated with 1-Methyl-3-isobutylxanthine co-treated with Indomethacin co-treated with bisphenol S] results in decreased expression of STEAP3 mRNA (PMID 28628672)
- [INS protein co-treated with Dexamethasone co-treated with 1-Methyl-3-isobutylxanthine co-treated with Indomethacin co-treated with bisphenol S] results in decreased expression of STMN2 mRNA (PMID 28628672)
- [INS protein co-treated with Dexamethasone co-treated with 1-Methyl-3-isobutylxanthine co-treated with Indomethacin co-treated with bisphenol S] results in decreased expression of STXBP4 mRNA (PMID 28628672)
- [INS protein co-treated with Dexamethasone co-treated with 1-Methyl-3-isobutylxanthine co-treated with Indomethacin co-treated with bisphenol S] results in decreased expression of STXBP5L mRNA (PMID 28628672)
- [INS protein co-treated with Dexamethasone co-treated with 1-Methyl-3-isobutylxanthine co-treated with Indomethacin co-treated with bisphenol S] results in decreased expression of SUGP2 mRNA (PMID 28628672)
- [INS protein co-treated with Dexamethasone co-treated with 1-Methyl-3-isobutylxanthine co-treated with Indomethacin co-treated with bisphenol S] results in decreased expression of SULF1 mRNA (PMID 28628672)
- [INS protein co-treated with Dexamethasone co-treated with 1-Methyl-3-isobutylxanthine co-treated with Indomethacin co-treated with bisphenol S] results in decreased expression of SUN2 mRNA (PMID 28628672)
- [INS protein co-treated with Dexamethasone co-treated with 1-Methyl-3-isobutylxanthine co-treated with Indomethacin co-treated with bisphenol S] results in decreased expression of SVEP1 mRNA (PMID 28628672)
- [INS protein co-treated with Dexamethasone co-treated with 1-Methyl-3-isobutylxanthine co-treated with Indomethacin co-treated with bisphenol S] results in decreased expression of SYNC mRNA (PMID 28628672)
- [INS protein co-treated with Dexamethasone co-treated with 1-Methyl-3-isobutylxanthine co-treated with Indomethacin co-treated with bisphenol S] results in decreased expression of SYNE1 mRNA (PMID 28628672)
- [INS protein co-treated with Dexamethasone co-treated with 1-Methyl-3-isobutylxanthine co-treated with Indomethacin co-treated with bisphenol S] results in decreased expression of SYNJ2 mRNA (PMID 28628672)
- [INS protein co-treated with Dexamethasone co-treated with 1-Methyl-3-isobutylxanthine co-treated with Indomethacin co-treated with bisphenol S] results in decreased expression of TAOK1 mRNA (PMID 28628672)
- [INS protein co-treated with Dexamethasone co-treated with 1-Methyl-3-isobutylxanthine co-treated with Indomethacin co-treated with bisphenol S] results in decreased expression of TARBP2 mRNA (PMID 28628672)
- [INS protein co-treated with Dexamethasone co-treated with 1-Methyl-3-isobutylxanthine co-treated with Indomethacin co-treated with bisphenol S] results in decreased expression of TBC1D9B mRNA (PMID 28628672)
- [INS protein co-treated with Dexamethasone co-treated with 1-Methyl-3-isobutylxanthine co-treated with Indomethacin co-treated with bisphenol S] results in decreased expression of TBX3 mRNA (PMID 28628672)
- [INS protein co-treated with Dexamethasone co-treated with 1-Methyl-3-isobutylxanthine co-treated with Indomethacin co-treated with bisphenol S] results in decreased expression of TCF25 mRNA (PMID 28628672)
- [INS protein co-treated with Dexamethasone co-treated with 1-Methyl-3-isobutylxanthine co-treated with Indomethacin co-treated with bisphenol S] results in decreased expression of TCF7L1 mRNA (PMID 28628672)
- [INS protein co-treated with Dexamethasone co-treated with 1-Methyl-3-isobutylxanthine co-treated with Indomethacin co-treated with bisphenol S] results in decreased expression of TEAD1 mRNA (PMID 28628672)
- [INS protein co-treated with Dexamethasone co-treated with 1-Methyl-3-isobutylxanthine co-treated with Indomethacin co-treated with bisphenol S] results in decreased expression of TESK1 mRNA (PMID 28628672)
- [INS protein co-treated with Dexamethasone co-treated with 1-Methyl-3-isobutylxanthine co-treated with Indomethacin co-treated with bisphenol S] results in decreased expression of TFPI2 mRNA (PMID 28628672)
- [INS protein co-treated with Dexamethasone co-treated with 1-Methyl-3-isobutylxanthine co-treated with Indomethacin co-treated with bisphenol S] results in decreased expression of TIA1 mRNA (PMID 28628672)
- [INS protein co-treated with Dexamethasone co-treated with 1-Methyl-3-isobutylxanthine co-treated with Indomethacin co-treated with bisphenol S] results in decreased expression of TLE1 mRNA (PMID 28628672)
- [INS protein co-treated with Dexamethasone co-treated with 1-Methyl-3-isobutylxanthine co-treated with Indomethacin co-treated with bisphenol S] results in decreased expression of TMEM198B mRNA (PMID 28628672)
- [INS protein co-treated with Dexamethasone co-treated with 1-Methyl-3-isobutylxanthine co-treated with Indomethacin co-treated with bisphenol S] results in decreased expression of TMEM63A mRNA (PMID 28628672)
- [INS protein co-treated with Dexamethasone co-treated with 1-Methyl-3-isobutylxanthine co-treated with Indomethacin co-treated with bisphenol S] results in decreased expression of TNIP2 mRNA (PMID 28628672)
- [INS protein co-treated with Dexamethasone co-treated with 1-Methyl-3-isobutylxanthine co-treated with Indomethacin co-treated with bisphenol S] results in decreased expression of TNKS mRNA (PMID 28628672)
- [INS protein co-treated with Dexamethasone co-treated with 1-Methyl-3-isobutylxanthine co-treated with Indomethacin co-treated with bisphenol S] results in decreased expression of TNXB mRNA (PMID 28628672)
- [INS protein co-treated with Dexamethasone co-treated with 1-Methyl-3-isobutylxanthine co-treated with Indomethacin co-treated with bisphenol S] results in decreased expression of TOP3A mRNA (PMID 28628672)
- [INS protein co-treated with Dexamethasone co-treated with 1-Methyl-3-isobutylxanthine co-treated with Indomethacin co-treated with bisphenol S] results in decreased expression of TPCN1 mRNA (PMID 28628672)
- [INS protein co-treated with Dexamethasone co-treated with 1-Methyl-3-isobutylxanthine co-treated with Indomethacin co-treated with bisphenol S] results in decreased expression of TPM4 mRNA (PMID 28628672)
- [INS protein co-treated with Dexamethasone co-treated with 1-Methyl-3-isobutylxanthine co-treated with Indomethacin co-treated with bisphenol S] results in decreased expression of TPR mRNA (PMID 28628672)
- [INS protein co-treated with Dexamethasone co-treated with 1-Methyl-3-isobutylxanthine co-treated with Indomethacin co-treated with bisphenol S] results in decreased expression of TRAP1 mRNA (PMID 28628672)
- [INS protein co-treated with Dexamethasone co-treated with 1-Methyl-3-isobutylxanthine co-treated with Indomethacin co-treated with bisphenol S] results in decreased expression of TRIM34 mRNA (PMID 28628672)
- [INS protein co-treated with Dexamethasone co-treated with 1-Methyl-3-isobutylxanthine co-treated with Indomethacin co-treated with bisphenol S] results in decreased expression of TRIM38 mRNA (PMID 28628672)
- [INS protein co-treated with Dexamethasone co-treated with 1-Methyl-3-isobutylxanthine co-treated with Indomethacin co-treated with bisphenol S] results in decreased expression of TRIM66 mRNA (PMID 28628672)
- [INS protein co-treated with Dexamethasone co-treated with 1-Methyl-3-isobutylxanthine co-treated with Indomethacin co-treated with bisphenol S] results in decreased expression of TRPM7 mRNA (PMID 28628672)
- [INS protein co-treated with Dexamethasone co-treated with 1-Methyl-3-isobutylxanthine co-treated with Indomethacin co-treated with bisphenol S] results in decreased expression of TRPV1 mRNA (PMID 28628672)
- [INS protein co-treated with Dexamethasone co-treated with 1-Methyl-3-isobutylxanthine co-treated with Indomethacin co-treated with bisphenol S] results in decreased expression of TSPEAR-AS2 mRNA (PMID 28628672)
- [INS protein co-treated with Dexamethasone co-treated with 1-Methyl-3-isobutylxanthine co-treated with Indomethacin co-treated with bisphenol S] results in decreased expression of TST mRNA (PMID 28628672)
- [INS protein co-treated with Dexamethasone co-treated with 1-Methyl-3-isobutylxanthine co-treated with Indomethacin co-treated with bisphenol S] results in decreased expression of TTC17 mRNA (PMID 28628672)
- [INS protein co-treated with Dexamethasone co-treated with 1-Methyl-3-isobutylxanthine co-treated with Indomethacin co-treated with bisphenol S] results in decreased expression of TTC21A mRNA (PMID 28628672)
- [INS protein co-treated with Dexamethasone co-treated with 1-Methyl-3-isobutylxanthine co-treated with Indomethacin co-treated with bisphenol S] results in decreased expression of TTLL3 mRNA (PMID 28628672)
- [INS protein co-treated with Dexamethasone co-treated with 1-Methyl-3-isobutylxanthine co-treated with Indomethacin co-treated with bisphenol S] results in decreased expression of TTPAL mRNA (PMID 28628672)
- [INS protein co-treated with Dexamethasone co-treated with 1-Methyl-3-isobutylxanthine co-treated with Indomethacin co-treated with bisphenol S] results in decreased expression of TUBB3 mRNA (PMID 28628672)
- [INS protein co-treated with Dexamethasone co-treated with 1-Methyl-3-isobutylxanthine co-treated with Indomethacin co-treated with bisphenol S] results in decreased expression of TUBGCP6 mRNA (PMID 28628672)
- [INS protein co-treated with Dexamethasone co-treated with 1-Methyl-3-isobutylxanthine co-treated with Indomethacin co-treated with bisphenol S] results in decreased expression of TUG1 mRNA (PMID 28628672)
- [INS protein co-treated with Dexamethasone co-treated with 1-Methyl-3-isobutylxanthine co-treated with Indomethacin co-treated with bisphenol S] results in decreased expression of TYW5 mRNA (PMID 28628672)
- [INS protein co-treated with Dexamethasone co-treated with 1-Methyl-3-isobutylxanthine co-treated with Indomethacin co-treated with bisphenol S] results in decreased expression of UBAP1L mRNA (PMID 28628672)
- [INS protein co-treated with Dexamethasone co-treated with 1-Methyl-3-isobutylxanthine co-treated with Indomethacin co-treated with bisphenol S] results in decreased expression of UBE2O mRNA (PMID 28628672)
- [INS protein co-treated with Dexamethasone co-treated with 1-Methyl-3-isobutylxanthine co-treated with Indomethacin co-treated with bisphenol S] results in decreased expression of UBE2Q2P1 mRNA (PMID 28628672)
- [INS protein co-treated with Dexamethasone co-treated with 1-Methyl-3-isobutylxanthine co-treated with Indomethacin co-treated with bisphenol S] results in decreased expression of UBXN6 mRNA (PMID 28628672)
- [INS protein co-treated with Dexamethasone co-treated with 1-Methyl-3-isobutylxanthine co-treated with Indomethacin co-treated with bisphenol S] results in decreased expression of UPF3A mRNA (PMID 28628672)
- [INS protein co-treated with Dexamethasone co-treated with 1-Methyl-3-isobutylxanthine co-treated with Indomethacin co-treated with bisphenol S] results in decreased expression of URB1 mRNA (PMID 28628672)
- [INS protein co-treated with Dexamethasone co-treated with 1-Methyl-3-isobutylxanthine co-treated with Indomethacin co-treated with bisphenol S] results in decreased expression of USP10 mRNA (PMID 28628672)
- [INS protein co-treated with Dexamethasone co-treated with 1-Methyl-3-isobutylxanthine co-treated with Indomethacin co-treated with bisphenol S] results in decreased expression of USP41P mRNA (PMID 28628672)
- [INS protein co-treated with Dexamethasone co-treated with 1-Methyl-3-isobutylxanthine co-treated with Indomethacin co-treated with bisphenol S] results in decreased expression of USP42 mRNA (PMID 28628672)
- [INS protein co-treated with Dexamethasone co-treated with 1-Methyl-3-isobutylxanthine co-treated with Indomethacin co-treated with bisphenol S] results in decreased expression of USP6 mRNA (PMID 28628672)
- [INS protein co-treated with Dexamethasone co-treated with 1-Methyl-3-isobutylxanthine co-treated with Indomethacin co-treated with bisphenol S] results in decreased expression of UTP20 mRNA (PMID 28628672)
- [INS protein co-treated with Dexamethasone co-treated with 1-Methyl-3-isobutylxanthine co-treated with Indomethacin co-treated with bisphenol S] results in decreased expression of VASP mRNA (PMID 28628672)
- [INS protein co-treated with Dexamethasone co-treated with 1-Methyl-3-isobutylxanthine co-treated with Indomethacin co-treated with bisphenol S] results in decreased expression of VGLL3 mRNA (PMID 28628672)
- [INS protein co-treated with Dexamethasone co-treated with 1-Methyl-3-isobutylxanthine co-treated with Indomethacin co-treated with bisphenol S] results in decreased expression of VIM mRNA (PMID 28628672)
- [INS protein co-treated with Dexamethasone co-treated with 1-Methyl-3-isobutylxanthine co-treated with Indomethacin co-treated with bisphenol S] results in decreased expression of VOPP1 mRNA (PMID 28628672)
- [INS protein co-treated with Dexamethasone co-treated with 1-Methyl-3-isobutylxanthine co-treated with Indomethacin co-treated with bisphenol S] results in decreased expression of VPS13A mRNA (PMID 28628672)
- [INS protein co-treated with Dexamethasone co-treated with 1-Methyl-3-isobutylxanthine co-treated with Indomethacin co-treated with bisphenol S] results in decreased expression of VPS13B mRNA (PMID 28628672)
- [INS protein co-treated with Dexamethasone co-treated with 1-Methyl-3-isobutylxanthine co-treated with Indomethacin co-treated with bisphenol S] results in decreased expression of VPS39 mRNA (PMID 28628672)
- [INS protein co-treated with Dexamethasone co-treated with 1-Methyl-3-isobutylxanthine co-treated with Indomethacin co-treated with bisphenol S] results in decreased expression of WASH5P mRNA (PMID 28628672)
- [INS protein co-treated with Dexamethasone co-treated with 1-Methyl-3-isobutylxanthine co-treated with Indomethacin co-treated with bisphenol S] results in decreased expression of WDFY3 mRNA (PMID 28628672)
- [INS protein co-treated with Dexamethasone co-treated with 1-Methyl-3-isobutylxanthine co-treated with Indomethacin co-treated with bisphenol S] results in decreased expression of WDR59 mRNA (PMID 28628672)
- [INS protein co-treated with Dexamethasone co-treated with 1-Methyl-3-isobutylxanthine co-treated with Indomethacin co-treated with bisphenol S] results in decreased expression of WDR74 mRNA (PMID 28628672)
- [INS protein co-treated with Dexamethasone co-treated with 1-Methyl-3-isobutylxanthine co-treated with Indomethacin co-treated with bisphenol S] results in decreased expression of WFDC21P mRNA (PMID 28628672)
- [INS protein co-treated with Dexamethasone co-treated with 1-Methyl-3-isobutylxanthine co-treated with Indomethacin co-treated with bisphenol S] results in decreased expression of XPO6 mRNA (PMID 28628672)
- [INS protein co-treated with Dexamethasone co-treated with 1-Methyl-3-isobutylxanthine co-treated with Indomethacin co-treated with bisphenol S] results in decreased expression of YBX1 mRNA (PMID 28628672)
- [INS protein co-treated with Dexamethasone co-treated with 1-Methyl-3-isobutylxanthine co-treated with Indomethacin co-treated with bisphenol S] results in decreased expression of YBX3 mRNA (PMID 28628672)
- [INS protein co-treated with Dexamethasone co-treated with 1-Methyl-3-isobutylxanthine co-treated with Indomethacin co-treated with bisphenol S] results in decreased expression of ZBTB16 mRNA (PMID 28628672)
